A drug

Properties
* Formula: C42H70O35
* Exact mass: 1134.3698
* Mol weight: 1134.98

Efficacy
* Pharmaceutic aid (sequestering agent)

The drug described above: Betadex (NF/INN)
KEGG drug D02401
Also called: beta-Cyclodextrin

Comment
* Same as: C13183

Cross-references
* CAS: 7585-39-9
* PubChem: 7849459
* PDB-CCD: BCD[PDBj]
* LigandBox: D02401
* NIKKAJI: J245.583H
